Organism: Homo sapiens
Source: CollecTRI2
Regulator class: DNA-binding transcription factor
Content: signed links from curated resources and from text mining of abstracts (ExTRI2); counts in brackets are statements of an increase or a decrease

Activated targets (7):
- ELN (elastin): ExTRI2; PMID 29040313
- HSPA12A (heat shock protein family A (Hsp70) member 12A): ExTRI2; PMID 37245169
- TACSTD2 (tumor associated calcium signal transducer 2): ExTRI2; PMID 22562244
- MIR122 (microRNA 122): ExTRI2; PMID 35606547
- DSG1 (desmoglein 1): ExTRI2; PMID 24586629, 18288204
- DCN (decorin): ExTRI2; PMID 16380460
- HIF1A (hypoxia inducible factor 1 subunit alpha): ExTRI2; PMID 35606547

Repressed targets (11):
- CCL2 (C-C motif chemokine ligand 2): ExTRI2 (0 up, 2 down); PMID 35606547
- KLF4 (KLF transcription factor 4): ExTRI2; PMID 29040313
- FBN1 (fibrillin 1): ExTRI2; PMID 19350391
- COL1A1 (collagen type I alpha 1 chain): ExTRI2; PMID 37482239
- IL1B (interleukin 1 beta): ExTRI2; PMID 35606547
- MMP12 (matrix metallopeptidase 12): ExTRI2 (0 up, 3 down); PMID 35606547, 37482239
- CYP11A1 (cytochrome P450 family 11 subfamily A member 1): ExTRI2, TRRUST, GEREDB, NTNU Curated (0 up, 3 down); PMID 18004979, 16730372
- MMP2 (matrix metallopeptidase 2): ExTRI2 (2 up, 1 down); PMID 18178469, 29246325
- MMP9 (matrix metallopeptidase 9): ExTRI2 (2 up, 1 down); PMID 18178469, 29246325
- IGF2 (insulin like growth factor 2): NTNU Curated; PMID 20134481
- COL3A1 (collagen type III alpha 1 chain): ExTRI2; PMID 37482239

Targets with no sign in the literature, given a positive sign by the database's default rules (6):
- CD44 (CD44 molecule (IN blood group)): ExTRI2; PMID 1937560
- JUN (Jun proto-oncogene, AP-1 transcription factor subunit): ExTRI2; PMID 15450428
- CCL8 (C-C motif chemokine ligand 8): ExTRI2; PMID 30677223
- HPRT1 (hypoxanthine phosphoribosyltransferase 1): ExTRI2; PMID 12376471
- IGFBP2 (insulin like growth factor binding protein 2): ExTRI2; PMID 30677223
- NR3C1 (nuclear receptor subfamily 3 group C member 1): ExTRI2; PMID 15220338

Regulator: GRHL1 (grainyhead like transcription factor 1)
